Pathway figure: Lithium chloride with immunomodulatory function for regulating titanium nanoparticle-stimulated inflammatory response and accelerating osteogenesis through suppression of MAPK signaling pathway
Paper: Lithium chloride with immunomodulatory function for regulating titanium nanoparticle-stimulated inflammatory response and accelerating osteogenesis through suppression of MAPK signaling pathway. Chao Yang, et al. Int J Nanomedicine. 2019;14:7475-7488. PMC6750619, F10
Candidate Homo sapiens genes, from OCR of the figure and alias matching: CRK, MAPK14, MAPK1, AIMP2, GRAP2, AHSA1, POLDIP2, MAPK11, MAPK12, MAPK13, EPHB2, MAPK3, PARTICL, TNF, IL6, IL4, BMP2, VEGFA, VEGFB, VEGFC, VEGFD, PGF, IL10, LEP

Caption: LiCl modulated macrophage polarization to promote the osteogenic differentiation of rBMSCs via the suppression of ERK and p38 phosphorylation.Notes: LiCl exerted an immunomodulatory effect on macrophage polarization and attenuated Ti particle-induced inflammatory responses in vitro and in vivo, and generated an immune microenvironment to improve the osteogenic differentiation capability of rBMSCs. This immunomodulatory capacity of LiCl may be attributed to the inhibition of ERK and p38 signaling pathway.Abbreviations: LiCl, lithium chloride; rBMSCs, rat bone marrow mesenchymal stem cells; ERK, extracellular signal-regulated kinase; Ti, titanium.
